AXIN1: pathway-derived functional interactions
Reactome functional interaction network. Organism: Homo sapiens.

- AXIN1 acts on [activation, catalysis, inhibition, same complex, same reaction, shared input] GSK3B.
- AXIN1 acts on [activation, same complex, shared input] AMER1.
- AXIN1 acts on [activation] MAX, MYC.
- AXIN1 acts on [catalysis, same complex, shared input] RPS27A, UBA52, UBB, UBC.
- AXIN1 acts on and is inhibited (-) by [activation, inhibition, same complex, same reaction, shared input] DVL1.
- AXIN1 inhibits (-) and is acted on by [activation, catalysis, inhibition, same complex] CSNK1D, CSNK1E.
- AXIN1 is acted on by [activation, catalysis, inhibition, same complex, shared input] CSNK1A1, CTNNB1.
- AXIN1 is acted on by [activation, same complex, shared input] PPP2R5A.
- AXIN1 is acted on by [activation] CSNK1G1, NOTCH1, TGFBR1, TGFBR2.
- AXIN1 is acted on by [catalysis, same complex] CSNK1G2, CSNK1G3.
- AXIN1 is acted on by [catalysis, shared input] TCF7L1, TCF7L2.
- AXIN1 is acted on by [catalysis] ADRM1, ARID1A, BCL9, CREBBP, EP300, EP400, HELLS, HLTF, LEF1, PSMA1, PSMA2, PSMA3, PSMA4, PSMA5, PSMA6, PSMA7, PSMB1, PSMB2, PSMB3, PSMB4, PSMB5, PSMB6, PSMB7, PSMC1, PSMC2, PSMC3, PSMC4, PSMC5, PSMC6, PSMD1, PSMD11, PSMD12, PSMD13, PSMD14, PSMD2, PSMD3, PSMD6, PSMD7, PSMD8, PYGO1, PYGO2, SEM1, SMAD1, SMAD4, SMARCA1, SMARCA2, SMARCA4, SMARCA5, SMARCAL1, SMARCB1, SMARCC1, SMARCC2, SMARCD1, SMARCD2, SMARCD3, SMARCE1, SRCAP, USP34.
- AXIN1 is functionally linked, without direction, to [activation, inhibition, same complex, shared input] APC, PPP2R5D.
- AXIN1 is functionally linked, without direction, to [same complex, same reaction, shared input] FZD1, FZD2, GSK3A, LRP5, WNT1, WNT8A, WNT8B.
- AXIN1 is functionally linked, without direction, to [same complex, shared input] APC2, BTRC, CDH2, CTNNA1, CTNND1, CUL1, FBXW11, PPP2CB, PPP2R5B, PPP2R5C, PPP2R5E, RBX1, RNF146, SKP1, SMAD7, SMURF2, TBL1X, TBL1XR1, TBL1Y, TNKS, TNKS2.
- AXIN1 is functionally linked, without direction, to [same complex] CAV1, PIN1, PPP2CA, RNF111, SMAD3.
- AXIN1 is functionally linked, without direction, to [same reaction] MAPK3.
- AXIN1 is inhibited by (-) [inhibition, same complex, same reaction, shared input] DVL2, DVL3, FZD5, LRP6, WNT3A.
- AXIN1 is inhibited by (-) [inhibition] FRAT1, FRAT2.